Relations of Homo sapiens TRIM32 in PhosphoSitePlus, through Pathway Commons

TRIM32 has its phosphorylation controlled by CDK1 [PMID 18669648, 19690332, 20068231, 20363803, 21712546, 21857030 and 13 more]; CDK2 [PMID 18669648, 19690332, 20068231, 20363803, 21712546, 21857030 and 11 more].